curcumin degradation

Source: MetaCyc pathway diagram

Processes:
1. NADPH + curcumin + H+ => NADP+ + dihydrocurcumin
   catalysed by: CurA (inhibited by N-ethylmaleimide, iodoacetate, phenylmethanesulfonyl fluoride, 5,5'-dithio-bis-2-nitrobenzoate, Cu2+, diisopropyl fluorophosphate, Ag+, Fe2+, Hg2+, Cd2+, p-chloromercuribenzoate)
2. NADPH + H+ + dihydrocurcumin => NADP+ + tetrahydrocurcumin
   catalysed by: CurA

Identifier: PWY0-1527
